Mitochondria—A Nexus for Aging, Calorie Restriction, and Sirtuins?
Mitochondria—A Nexus for Aging, Calorie Restriction, and Sirtuins?. Leonard Guarente. Cell. ;132(2):171-176. PMC2680180, F1

In yeast, SIR2 has been implicated downstream of mitochondrial changes in response to calorie restriction (CR), whereas in mammals the SIR2 ortholog SIRT1 has been implicated upstream of mitochondrial changes. In C. elegans, sirtuins have not been implicated in dietary restriction to date. The pathway in mice shows that the increase in mitochondrial number and activity may work via the mitochondrial sirtuins SIRT3, 4, and 5 or by reducing reactive oxygen species (ROS). The drug Resveratrol and CR may increase SIRT1 activity, which is part of an autoregulatory feedback loop that includes the enzyme endothelial nitric oxide synthase (eNOS).

Possible Homo sapiens genes, matched automatically to the figure's text: MICE, SIRT3, SIRT4, SIRT5
